Caption: Broggini further developed their carboamination and microwave-assisted hydroamination work using allenamides 192 that contains an indolyl unit (). Using 192, Styryl-substituted indoloimidazoles derivatives 194 were synthesized through the intermediacy of palladium π-allyl complex 193 in which the trapping exclusively occurred at the internal allenic carbon by the indole nitrogen. In the presence of CO, this cyclization cascade could afford indoloimidazoles 199. In addition, the authors found that the use of microwave was crucial in dictating the hydroamination pathway of 192. In particular, under the microwave activation, oxidative addition of the indolyl NH bond took place to give the Pd(II)-complex 195. A subsequent hydride transfer or hydro-palladation would lead to the palladium π-allyl intermediate 196 and streamline the reaction pathway toward vinyl indoloimidazoles 197.
Paper: Allenamides: A Powerful and Versatile Building Block in Organic Synthesis. Ting Lu, et al. Chem Rev. ;113(7):4862-4904. PMC4539064, S56
Pathway figure: Broggini further developed their carboamination and microwave-assisted hydroamination work using allenamides 192 that contains an indolyl unit ()
